Reaction: (2S)-liquiritigenin (MNXM1370925) + [Reduced NADPH---hemoprotein reductase] (MNXM728239) + O2 (MNXM735438) = butin (MNXM45001) + [Oxidized NADPH---hemoprotein reductase] (MNXM729103) + H2O (WATER)
Not balanced or not checked.

The same reaction in each source database:
- KEGG: Liquiritigenin + [Reduced NADPH---hemoprotein reductase] + Oxygen <=> Butin + [Oxidized NADPH---hemoprotein reductase] + H2O

Names: liquiritigenin,[reduced NADPH---hemoprotein reductase]:oxygen oxidoreductase (3'-hydroxylating); flavonoid 3'-monooxygenase
EC numbers: 1.14.14.82 (flavonoid 3'-monooxygenase)
Source identifiers: KEGG R08002
MetaNetX MNXR150121
